Fatty acyls and derivatives

SwissLipids category SLM:000390054.
Parent class: Lipid
ChEBI: CHEBI:61697
Subclasses: Fatty acyl-CoAs; Fatty acids; Fatty alcohols; Fatty amides; Docosanoid derivatives; Eicosanoid derivatives; Hydroxy fatty acids; Fatty acid esters; Octadecanoid derivatives; Resolvin
Lipid structures in the class: 12